KLF11 (Kruppel-like factor 11)
Signalling relations curated in SPIKE. Organism: Homo sapiens.

Interacts with: ATXN1 (IP) [PMID 16713569]; HDAC1 (IP) [PMID 16713569]; MAPK1 (IP) [PMID 16713569]; SIN3A (IP) [PMID 16713569]; PAN2 (IP) [PMID 16713569]